One subsystem of iCHOv1_DG44, a genome-scale metabolic model of Cricetulus griseus: 15 reactions and 6 genes.
The model file names no subsystems; reactions are grouped by the subsystem or pathway that their identifiers have in BiGG, VMH, KEGG or MetaCyc, so a group may be only a fragment of its pathway.

1. D-alanine transport via proton symport
   D-Alanine [extracellular space] + H+ [extracellular space] ⇌ D-Alanine [cytosol] + H+ [cytosol]
   Genes: LOC100765800 or LOC100766093

2. Succinate dehydrogenase
   Flavin adenine dinucleotide oxidized [mitochondria] + Succinate [mitochondria] ⇌ Flavin adenine dinucleotide reduced [mitochondrial intermembrane] + Fumarate [mitochondria]
   Genes: Sdha and Sdhd and Sdhc and Sdhb

3. Transport of lignocericyl coenzyme A from cytosol to peroxisome.
   ATP [cytosol] + H2O [cytosol] + Lignocericyl coenzyme A [cytosol] → ADP [cytosol] + H+ [cytosol] + Lignocericyl coenzyme A [peroxisome/glyoxysome] + Phosphate [cytosol]

4. Beta Alanine transport in via proton symport
   Beta-Alanine [extracellular space] + H+ [extracellular space] → Beta-Alanine [cytosol] + H+ [cytosol]

5. Transport of palmitoyl coA into the enterocytes
   Palmitoyl-CoA (n-C16:0CoA) [cytosol] ⇌ Palmitoyl-CoA (n-C16:0CoA) [endoplasmic reticulum]

6. Complex II reaction for respiratory chain
   Flavin adenine dinucleotide reduced [mitochondrial intermembrane] + Ubiquinone-10 [mitochondria] → Flavin adenine dinucleotide oxidized [mitochondria] + Ubiquinol-10 [mitochondria]

7. Uptake of vaccenic acid by cells
   ATP [cytosol] + Coenzyme A [cytosol] + Vaccenic acid [extracellular space] → AMP [cytosol] + Diphosphate [cytosol] + Vaccenyl coenzyme A [cytosol]

8. PCHOLHSTDe
   Phosphatidylcholine [cytosol] → Phosphatidylcholine [extracellular space]

9. Facilitated diffusion
   Folate [extracellular space] → Folate [cytosol]

10. Potassium transport via uniport (facilitated diffusion)
   Potassium [cytosol] → Potassium [extracellular space]

11. Postulated transport reaction
   Flavin adenine dinucleotide oxidized [cytosol] + Flavin adenine dinucleotide reduced [mitochondria] ⇌ Flavin adenine dinucleotide oxidized [mitochondria] + Flavin adenine dinucleotide reduced [cytosol]

12. Major Facilitator(MFS) TCDB:2.A.1.14.6
   Chloride [extracellular space] ⇌ Chloride [cytosol]

13. L serine reversible transport via proton symport
   H+ [extracellular space] + L-Serine [extracellular space] → H+ [cytosol] + L-Serine [cytosol]

14. Uptake of Rtotal3 by enterocytes
   R total 3 position [extracellular space] + ATP [cytosol] + Coenzyme A [cytosol] → Rtotal3coa c [cytosol] + AMP [cytosol] + Diphosphate [cytosol]

15. 2AOBUTtm
   L-2-Amino-3-oxobutanoate [cytosol] ⇌ L-2-Amino-3-oxobutanoate [mitochondria]

Genes: LOC100765800, LOC100766093, Sdha, Sdhd, Sdhc, Sdhb

Subsystem: Transport